Glycerophospholipid metabolism in Escherichia coli (strain K12 / MC4100 / BW2952)

Class: Membrane lipid metabolism

Member: Glycerol-3-phosphate dehydrogenase [NAD(P)+], gene gpsA (BWG_3299), UniProt C4ZXK0, EC 1.1.1.94
  dihydroxyacetone phosphate + NADH + H(+) => sn-glycerol 3-phosphate + NAD(+) [RHEA:11092]
  dihydroxyacetone phosphate + NADPH + H(+) => sn-glycerol 3-phosphate + NADP(+) [RHEA:11096]
  Location: Cytoplasm
  Function: Catalyzes the reduction of the glycolytic intermediate dihydroxyacetone phosphate (DHAP) to sn-glycerol 3-phosphate (G3P), the key precursor for phospholipid synthesis.
  Evidence for the pathway: by sequence model
